Possible Homo sapiens genes, matched automatically to the figure's text: EEF1A2, GYPE, GPI

Caption: A, Schematic figure of the rate model of Parkinson's disease. The major nuclei of the basal ganglia, the predominant connections, and the neurotransmitters involved are depicted. Information flow is implied by the arrows. In this model, changes in neuronal activity attributable to loss of striatal dopamine are indicated by thick (increased) and thin (decreased) arrows. In Parkinson's disease, activity in the direct pathway from striatum to GPi/SNr is decreased and that in the indirect pathway via GPe and STN is increased, leading to increased firing rates in the output. This inhibits premotor centers, such as thalamus, that facilitate corticospinal motor output. B, Schematic figure of the oscillation model of Parkinson's disease. In the absence of dopamine in the striatum, pathological oscillations arise or are enhanced in the basal ganglia, which rhythmically drive other regions or nuclei (depicted by arrows). Frequencies under 10 Hz (i.e., rest tremor frequency at 3-7 Hz) arise in the basal ganglia and spread to the cortex to produce an antikinetic effect. The STN is driven by oscillations in the cortex in the beta band (11-30 Hz) that can also be considered antikinetic. Oscillations in the gamma band (>70 Hz) that facilitate movement (prokinetic) are suppressed or absent in Parkinson's disease (thin blue arrow). Thal, Motor thalamus; glu, glutamatergic (excitatory) pathway; GABA, inhibitory pathway.
Paper: Neuronal Oscillations in the Basal Ganglia and Movement Disorders: Evidence from Whole Animal and Human Recordings. William D. Hutchison, et al. J Neurosci. 2004 Oct 20;24(42):9240-9243. PMC6730107, Figure 1
Pathway figure: Neuronal Oscillations in the Basal Ganglia and Movement Disorders: Evidence from Whole Animal and Human Recordings
